Reaction: L-proline [side 1] + Na(+) [side 1] + L-phenylalanine [side 2] = L-proline [side 2] + Na(+) [side 2] + L-phenylalanine [side 1]
Mass and charge balanced. Transport between compartments.
Compounds:
- L-proline (MNXM114; chebi:60039), C5H9NO2, charge 0, SMILES O=C([O-])[C@@H]1CCC[NH2+]1
- Na(+) (MNXM27; chebi:29101), Na, charge 1, SMILES [Na+]
- L-phenylalanine (MNXM741664; chebi:58095), C9H11NO2, charge 0, SMILES [NH3+][C@@H](CC1=CC=CC=C1)C(=O)[O-]

The same reaction in each source database:
- BiGG: Sodium [cytosol] + L-Proline [cytosol] + L-Phenylalanine [extracellular] = L-Phenylalanine [cytosol] + Sodium [extracellular] + L-Proline [extracellular]
- VMH: Sodium [extracellular] + L-phenylalanine [cytosol] + L-proline [extracellular] => Sodium [cytosol] + L-phenylalanine [extracellular] + L-proline [cytosol]

Names: Y+LAT2 Utilized transport

Source identifiers: BiGG r1828, VMH r1828
MetaNetX MNXR105750
